An enzyme

Reaction:
N6-(L-1,3-dicarboxypropyl)-L-lysine + NAD+ + H2O = L-glutamate + (S)-2-amino-6-oxohexanoate + NADH + H+

Reactions in KEGG:
N6-(L-1,3-Dicarboxypropyl)-L-lysine + NAD+ + H2O <=> L-Glutamate + L-2-Aminoadipate 6-semialdehyde + NADH + H+ (R02313)

Substrates:
N6-(L-1,3-dicarboxypropyl)-L-lysine; NAD+; H2O

Products:
L-glutamate; (S)-2-amino-6-oxohexanoate; NADH; H+

Pathways:
Lysine degradation (map00310)
Metabolic pathways (map01100)
Biosynthesis of secondary metabolites (map01110)

This enzyme is saccharopine dehydrogenase (NAD+, L-glutamate-forming).
EC 1.5.1.9
Class: Oxidoreductases > Acting on the CH-NH group of donors > With NAD+ or NADP+ as acceptor
Systematic name: N6-(L-1,3-dicarboxypropyl)-L-lysine:NAD+ oxidoreductase (L-glutamate-forming)
Also called: dehydrogenase, saccharopine (nicotinamide adenine dinucleotide, glutamate-forming); saccharopin dehydrogenase; NAD+ oxidoreductase (L-2-aminoadipic-delta-semialdehyde and glutamate forming); aminoadipic semialdehyde synthase; 6-N-(L-1,3-dicarboxypropyl)-L-lysine:NAD+ oxidoreductase (L-glutamate-forming)

Comment:
The activities of this enzyme along with EC 1.5.1.8, saccharopine dehydrogenase (NADP+, L-lysine-forming), occur on a single protein.

Orthologs:
alpha-aminoadipic semialdehyde synthase (AASS, K14157): human AASS; Arabidopsis AT4G33150

History:
EC 1.5.1.9 created 1972, modified 2011

References:
Hutzler J and Dancis J. Conversion of lysine to saccharopine by human tissues. Biochim Biophys Acta 158:62-9 (1968) PMID:4385118
Markovitz PJ et al. Familial hyperlysinemias. Purification and characterization of the bifunctional aminoadipic semialdehyde synthase with lysine-ketoglutarate reductase and saccharopine dehydrogenase activities. J Biol Chem 259:11643-6 (1984) PMID:6434529
